# His_leader regulon

Organism: Vibrio parahaemolyticus RIMD 2210633
Source: RegPrecise 3
Regulator type: RNA regulatory element
Size: 8 genes in 1 operons
Method: comparative genomics reconstruction; positions are relative to the first gene's start codon

Regulated operons:
Operon hisG-hisD-hisC-hisB-hisH-hisA-hisF-hisI
  Element: CATCACCATCATCAC... at -173 (score 76.9)
  hisG (VP1137): ATP phosphoribosyltransferase (EC 2.4.2.17)
  hisD (VP1138): Histidinol dehydrogenase (EC 1.1.1.23)
  hisC (VP1139): Histidinol-phosphate aminotransferase (EC 2.6.1.9)
  hisB (VP1140): Histidinol-phosphatase (EC 3.1.3.15) / Imidazoleglycerol-phosphate dehydratase (EC 4.2.1.19)
  hisH (VP1141): Imidazole glycerol phosphate synthase amidotransferase subunit (EC 2.4.2.-)
  hisA (VP1142): Phosphoribosylformimino-5-aminoimidazole carboxamide ribotide isomerase (EC 5.3.1.16)
  hisF (VP1143): Imidazole glycerol phosphate synthase cyclase subunit (EC 4.1.3.-)
  hisI (VP1144): Phosphoribosyl-AMP cyclohydrolase (EC 3.5.4.19) / Phosphoribosyl-ATP pyrophosphatase (EC 3.6.1.31)

Biological process: Histidine biosynthesis
Regulator family: RF00514
Regulog: His_leader - Vibrionales
